CASP2 and RIPK1 domain containing adaptor with death domain
KEGG ortholog K02832
Symbol: RAIDD

Diseases
* Autosomal recessive intellectual developmental disorder (H00768)
* Syndromic autosomal recessive mental retardation (H01911)

Functional classification
* KEGG Orthology (KO) > Not Included in Pathway or Brite > Unclassified: signaling and cellular processes > Signaling proteins

Genes in model organisms
* Homo sapiens (human): CRADD
* Mus musculus (house mouse): Cradd
* Rattus norvegicus (rat): Cradd
* Danio rerio (zebrafish): cradd

References
* Ahmad M et al. CRADD, a novel human apoptotic adaptor molecule for caspase-2, and FasL/tumor necrosis factor receptor-interacting protein RIP. Cancer Res 57:615-9 (1997) PMID:9044836
